# Breast carcinoma
Organism: Homo sapiens
Source: UniProt tissue, tissue

Members (16):
CDCP1, MAGEA1, MAGEA10, MAGEA11, MAGEA12, MAGEA2B, MAGEA3, MAGEA4, MAGEA5P, MAGEA6, MAGEA8, MAGEA9B, NECTIN4, PES1, RHOXF1, TNKS2